MNXR193428: reaction in the MetaNetX namespace

Reaction: 2-(-indol-3-ylidene)ethanol + H2O2 = indole-3-ethanol + O2
Mass and charge balanced.
Compounds:
- 2-(-indol-3-ylidene)ethanol (MNXM1132481; metacycM:CPD-23654), C10H9NO, charge 0, SMILES OC/C=C1\C=NC2=C1C=CC=C2
- H2O2 (MNXM732620; chebi:16240), H2O2, charge 0, SMILES [H]OO[H]
- indole-3-ethanol (MNXM1686; chebi:17890), C10H11NO, charge 0, SMILES OCCC1=CNC2=C1C=CC=C2
- O2 (MNXM735438; chebi:15379), O2, charge 0, SMILES O=O

The same reaction in each source database:
- MetaCyc RXN-21804: (indol-3-yl)ethanol + dioxygen => 2-(-indol-3-ylidene)ethanol + hydrogen peroxide
